GLG1 (golgi glycoprotein 1)
Signalling relations curated in SPIKE. Organism: Homo sapiens.

- Interacts with: NFKB2 (Y2H) [PMID 14743216, 17145710]